Pnpla3, patatin-like phospholipase domain containing 3 (Macaca mulatta)

Lipid-related gene in the LIPID MAPS Proteome Database (LMP013495). Gene ID 362972.

Synonyms: Adpn;
Alternate names: patatin-like phospholipase domain-containing protein 3; adiponutrin;
Map Location: 7q34